# ABC-2 type transport system ATP-binding protein
KEGG ortholog K25158
Symbol: ecsA

Functional classification
- KEGG Orthology (KO) > Brite Hierarchies > Protein families: signaling and cellular processes > Transporters
- Transporters > ABC transporters, prokaryotic type > ABC-2 type and other transporters > ABC-2 type transporter

Genes in model organisms
- Bacillus subtilis subsp. subtilis 168: ecsA

Cross-references
- COG: COG1131
- TC: 3.A.1.143

References
- Leskela S et al. Molecular analysis of an operon in Bacillus subtilis encoding a novel ABC transporter with a role in exoprotein production, sporulation and competence. Microbiology (Reading) 142 ( Pt 1):71-77 (1996) PMID:8581172
